Curated chemical-gene interactions, Comparative Toxicogenomics Database
Organism: Homo sapiens

The compound results in increased expression of mRNA:
- AHR, AHRR, CYP1A1 (PMID 20449727)

Compound: annomontine (MeSH C508838)
